crotylsarin
Rattus norvegicus, Comparative Toxicogenomics Database, MeSH C071511

Crotylsarin results in decreased activity of protein:
- Ache (PMID 21767620)
